Ligand: AD-5061
Type: synthetic organic

Targets:
Peroxisome proliferator-activated receptor-α [PPARA] (agonist; pIC50 5.6; human; PMID 11095972, 15219816)
Peroxisome proliferator-activated receptor-γ [PPARG] (agonist, full agonist, non-selective; pIC50 7.7; human; PMID 11095972, 15219816)